# GLP1R
Organism: Homo sapiens

Complexes listed under this subunit:
1. GLP1R x2 [PDB; PDB:5e94, PDB:5vex, PDB:6kk1, PDB:6kjv, PDB:5vew, PDB:6kk7]